Probable Ni/Fe-hydrogenase 1 B-type cytochrome subunit (hyaC, b0974, UniProt P0AAM1)

Organism: Escherichia coli K-12 MG1655
Location: Cell inner membrane; Multi-pass membrane protein
General function: Involved in electron carrier activity
Specific function: Probable b-type cytochrome

Reactions
Hydrogen ion + Electron + 2 Hydrogen ion + menaquinone-8 => Menaquinol 8 + Hydrogen ion
2 Hydrogen ion + Hydrogen (gas) + Menaquinone 8 => Menaquinol 8 + 2 Hydrogen ion

Metabolites
2-Demethylmenaquinol 8; 2-Demethylmenaquinone 8; Hydrogen (gas); Hydrogen ion; Menaquinol 8; Ubiquinol-8; Ubiquinone-8

Gene Ontology
Component: cell part; integral to membrane; intrinsic to membrane; membrane; membrane part
Function: binding; catalytic activity; cation binding; electron carrier activity; ion binding; iron ion binding; metal ion binding; oxidoreductase activity; transition metal ion binding
Process: cellular metabolic process; electron transport chain; establishment of localization; generation of precursor metabolites and energy; metabolic process; respiratory electron transport chain; transport

References
PMID 9278503, PMID 15919996, PMID 16738553, PMID 2180913, PMID 8905232